MNXR176052: RXN-11462.c

Reaction: NADH + perillate + H2O = (4S)-perillyl aldehyde + O2 + NAD(+)
Not balanced or not checked.
Compounds:
- NADH (MNXM10; chebi:57945), C21H27N7O14P2, charge -2, SMILES NC(=O)C1=CN([C@@H]2O[C@H](COP(=O)([O-])OP(=O)([O-])OC[C@H]3O[C@@H](N4C=NC5=C4N=CN=C5N)[C@H](O)[C@@H]3O)[C@@H](O)[C@H]2O)C=CC1
- perillate (MNXM2414; chebi:62641), C10H13O2, charge -1, SMILES C=C(C)C1CC=C(C(=O)[O-])CC1
- H2O (WATER; mnx:WATER), H2O, charge 0, SMILES [H]O[H]
- (4S)-perillyl aldehyde (MNXM2149; metacycM:CPD-20030), C10H14O, charge 0, SMILES C=C(C)[C@@H]1CC=C(C=O)CC1
- O2 (MNXM735438; chebi:15379), O2, charge 0, SMILES O=O
- NAD(+) (MNXM8; chebi:57540), C21H26N7O14P2, charge -1, SMILES NC(=O)C1=CC=C[N+]([C@@H]2O[C@H](COP(=O)([O-])OP(=O)([O-])OC[C@H]3O[C@@H](N4C=NC5=C4N=CN=C5N)[C@H](O)[C@@H]3O)[C@@H](O)[C@H]2O)=C1

The same reaction in each source database:
- ModelSEED rxn21846 (RXN-11462.c): NAD + O2 + 2 H+ + Perillaldehyde = H2O + NADH + Perillic acid
